D-ribose degradation in Fructilactobacillus sanfranciscensis (strain ATCC 27651 / DSM 20451 / JCM 5668 / CCUG 30143 / KCTC 3205 / NCIMB 702811 / NRRL B-3934 / L-12) (Lactobacillus sanfranciscensis)

Class: Carbohydrate metabolism

Sub-pathway: D-ribose 5-phosphate from beta-D-ribopyranose
Step 2 of 2: Bifunctional ribokinase/ribose-5-phosphate isomerase A, gene rbsK/rbiA, UniProt P83534, EC 2.7.1.15, 5.3.1.6
  D-ribose + ATP = D-ribose 5-phosphate + ADP + H(+) [RHEA:13697]
  aldehydo-D-ribose 5-phosphate = D-ribulose 5-phosphate [RHEA:14657]
  Cofactors: Mg(2+)
  Regulation: Activated by a monovalent cation that binds near, but not in, the active site. The most likely occupant of the site in vivo is potassium. Also activated by ammonium ion. Ion binding induces a conformational change that may alter substrate affinity.
  Location: Cytoplasm
  Function: Bifunctional enzyme that catalyzes the phosphorylation of ribose at O-5 in a reaction requiring ATP and magnesium, and the reversible conversion of ribose 5-phosphate to ribulose 5-phosphate.
  Evidence for the pathway: by similarity
